SynGO synapse annotation of Chrna4
GO-CAM causal activity model. Organism: Rattus norvegicus.
Rationale: Detection of nAchRs subunits in sub synaptic fractions of rodent striatal synaptosomes with Western Blot 22/11/2017 Pim - The authors mention enrichment of AZ, but I allow annotation to the less specific term presynaptic membrane to reflect the dirty nature of the preparation. - Based on the known transmembrane topology of the protein, the "integral component of ... membrane" term was chosen.. Experimental description: The animals used in this work were male Wistar rats (10-14 weeks old) and male C57BL/6 mice (10-12 weeks old) obtained from Charles River (Barcelona, Spain).

Annotated activities:
1. activity of Chrna4 [cell fractionation, immunodetection assay, qualitative western immunoblotting: PMID 24607281]
   occurs in: presynaptic membrane (part of striatum) [PMID 24607281]

Gene products: Chrna4